Organism: Arabidopsis thaliana
Source: AraCyc PMN 17

Reaction steps:
1. a CDP-diacylglycerol + myo-inositol => a 1-phosphatidyl-1D-myo-inositol + CMP + H+ (EC 2.7.8.11)
   enzyme: CDP-diacylglycerol--inositol 3-phosphatidyltransferase, encoded by AT4G38570
2. a 1-phosphatidyl-1D-myo-inositol + ATP => a 1-phosphatidyl-1D-myo-inositol 3-phosphate + ADP + H+ (EC 2.7.1.137)
   enzyme: phosphatidylinositol 3-kinase, encoded by AT1G60490
3. a 1-phosphatidyl-1D-myo-inositol 3-phosphate + ATP => 1-phosphatidyl-1D-myo-inositol 3,5-bisphosphate + ADP + H+ (EC 2.7.1.150)
   enzyme: 1-phosphatidylinositol-3-phosphate 5-kinase, encoded by AT3G14270, AT1G71010, AT4G33240, PIG1 (AT3G48190), AT1G34260
   follows step 4
4. 1-phosphatidyl-1D-myo-inositol 3,5-bisphosphate + H2O => a 1-phosphatidyl-1D-myo-inositol 3-phosphate + phosphate (EC 3.1.3)
   enzyme: PI(3,5)P25'phosphatase, encoded by AT1G47510; evidence: PMID 15181205. Note: 5PTase11 has phosphatidylinositol polyphosphate 5-phosphatase activity against a 1-phosphatidyl-1D-myo-inositol 4,5-bisphosphate, 1-phosphatidyl-1D-myo-inositol 3,5-bisphosphate, and 1-phosphatidyl-1D-myo-inositol 3,4,5-trisphosphate when its activity is tested in vitro following expression in insect cells [PMID 15181205]. Meanwhile, under the same experimental conditions, no activity is observed with the monophosphorylated phosphotidyl inositol PI(5)P nor with the soluble D-myo-inositol (1,4,5)-trisphosphate or D-myo-inositol (1,3,4,5)-tetrakisphosphate [PMID 15181205]. This protein is the smallest of the putative 15 members of the inositol polyphosphate 5-phosphatase family in Arabidopsis [PMID 15181205]. 5PTase11 transcripts appear to be expressed throughout the plant but seem to be present at higher levels in roots than in other organs. In addition, 5PTase11 transcript expression levels appear to increase in response to a treatment with auxin and jasmonic acid [PMID 15181205].
5. a 1-phosphatidyl-1D-myo-inositol + ATP => a 1-phosphatidyl-1D-myo-inositol 4-phosphate + ADP + H+ (EC 2.7.1.67)
   enzyme: 1-phosphatidylinositol 4-kinase, encoded by AT5G24240, AT3G43950, AT1G26270, AT1G27570, AT1G67635, AT1G27535, PI4K ALPHA (AT1G49340), AT3G56600, AT5G64070, AT2G40850, AT1G64460, AT2G46500, AT1G51040, AT5G09350, AT2G03890, AT1G13640
   follows step 1
6. a 1-phosphatidyl-1D-myo-inositol 4-phosphate + ATP => a 1-phosphatidyl-1D-myo-inositol 4,5-bisphosphate + ADP + H+ (EC 2.7.1.68)
   enzyme: 1-phosphatidylinositol-4-phosphate 5-kinase, encoded by AT1G77660, AT3G09920, AT1G01460, AT3G56960, AT1G10900, AT2G35170, AT1G21980, AT1G60890, AT1G21920, PIPK10 (AT4G01190), AT4G17080, AT1G77740, PIP5K3 (AT2G26420), AT2G41210, AT3G07960
7. a 1-phosphatidyl-1D-myo-inositol 4,5-bisphosphate + ATP => 1-phosphatidyl-1D-myo-inositol 3,4,5-trisphosphate + ADP + H+ (EC 2.7.1.153)
   no enzyme is linked to this step in the database
8. a 1-phosphatidyl-1D-myo-inositol 4-phosphate + ATP => a 1-phosphatidyl-1D-myo-inositol 3,4-bisphosphate + ADP + H+ (EC 2.7.1.154)
   no enzyme is linked to this step in the database
   follows step 5

Genes (50): PIS2, VPS34, FAB1B, FAB1C, FAB1A, ATM, FAB1D, 5PTASE11, AT5G24240, AT3G43950, AT1G26270, AT1G27570, AT1G67635, AT1G27535, ATPI4K ALPHA, AT3G56600, PI-4KBETA1, PI4K GAMMA 1, AT1G64460, PI4K GAMMA 4, AT1G51040, PI-4KBETA2, PI4K GAMMA 7, AT1G13640, AT1G77660, PIP5K9, PIPK11, PIP5K4, AT1G10900, AT2G35170, PIP5K1, AT1G60890, AT1G21920, PIPK10, AT4G17080, PIP5K2, PIP5K3, PIP5K5, PIP5K6, PIS1, AT4G11030, LACS3, LACS4, AT2G32760, AT1G17340, ATSAC1, AT3G14205, AT3G43220, AT5G20840, SAC9

Pathway name: 3-phosphoinositide biosynthesis

Identifier: PWY-6352
Pathway class: Phospholipid Biosynthesis
References: PMID 8086005, 2553693, 9247130, 9632630

Summary:
Supporting evidence for this pathway in Arabidopsis thaliana col: This pathway is on the list of Accept-If-Predicted Pathways (AIPP) generated for the COMET project, which includes pathways that are present widely throughout the plant kingdom. The AIPP list contains pathways that are automatically accepted if they are predicted for any plant species database. However, AIPP pathways are not automatically imported into databases if they are not predicted by the Pathologic program. Summary from MetaCyc: Phosphoinositides play a key role in signal transduction in the eukaryotic cell, transmitting signals from the cell surface to modulate intracellular processes. One well known phosphoinositide pathway produces the secondary messengers D-myo-inositol (1,4,5)-trisphosphate and diacylglycerol and is described in D-myo-inositol (1,4,5)-trisphosphate biosynthesis. The 3-phosphoinositide pathway described here is another one of the major pathways of intracellular signal transduction. At the center of this pathway are the phosphatidylinositol 3-kinases (PI 3-kinases), enzymes that produce the monophosphate phosphatidylinositol 3-phosphate, the bisphosphate phosphatidylinositol 3,4-bisphosphate and the trisphosphate phosphatidylinositol 3,4,5-trisphosphate, all important compounds in signaling cascades that influences a wide variety of cellular functions. The 3-phosphoinositide pathway has been implicated in growth factor-dependent mitogenesis, membrane ruffling and glucose uptake, cell proliferation, oncogenic transformation, cell survival, cell migration, and intracellular protein trafficking. [PMID 8086005]. Some of the products of the PI 3-kinases, namely phosphatidylinositol 3,4-bisphosphate and the trisphosphate phosphatidylinositol 3,4,5-trisphosphate, are almost absent in quiescent cells but are produced rapidly upon stimulation by a variety of factors, suggesting a likely function as second messengers. In addition, these compounds do not seem to be substrates for phospholipases C [PMID 2553693], and it has been proposed that they may act via the activation of certain protein kinases such as Akt/RAC/PKB and certain protein kinase C isoforms [PMID 8181054, 7798235]. The enzymes responsible for the generation of 3' phosphoinositides, phosphatidylinositol 3-kinases, have been assigned to three classes based on structural similarity, substrate specificity, and probable mechanism of activation [PMID 9247130]. Class I is composed of heterodimeric enzymes, each containing one catalytic subunit, encoded by HS04527, HS00644, HS02818 or HS10353, and one regulatory subunit, encoded by HS07270, HS02779, HS04135, HS13887 or HS16294. Even though all class I enzymes can phosphorylate in vitro phosphatidylinositol, a 1-phosphatidyl-1D-myo-inositol 4-phosphate and a 1-phosphatidyl-1D-myo-inositol 4,5-bisphosphate, only the later is beleived to be the in vivo substrate (EC 2.7.1.153). Class II enzymes are monomeric proteins that are distinguished by a carboxy-terminal C2 (CalB) Ca2+-binding domain [PMID 9632630], and are encoded by HS00315, HS05725 and HS06583. They accept several types of substrates, and are the only mammalian enzyme thought to catalyze EC 2.7.1.154. Class III enzymes are heterodimeric, composed of a catalytic subunit (HS01275) and a regulatory subunit (HS03788). These enzymes, which are homologs of the yeast Vps34p protein, can only phosphorylate a 1-phosphatidyl-1D-myo-inositol (EC 2.7.1.137).
